Text mining of the figure suggests these Homo sapiens genes: IL16, STAT3, CAT, SIRT1, SIRT6

Caption: Visfatin signaling. Visfatin stimulates monocytes to release IL-6. IL-6 signals increase the expression level of STAT3 which upregulates the active enzymatic form of visfatin/PBEF/Nampt. Visfatin/PBEF/Nampt can increase cell survival through Sirt-1 and Sirt-6 stimulating the release of TNF-α inducing a chronic low grade inflammation. In the second pathway, visfatin signals through the cells surface receptor β1 integrin. This binding upregulates and activates p38 MAPK and ERK1/2. The MAPK cascade increases the expression of AP-1 and NF-kB that upregulate SDF-1, leading to increased survival and migration. The third pathway was demonstrated through the activation of unknown receptor increasing the antioxidative enzymes superoxide dismutase (SOD) and catalase (CAT).
Paper: Adipokine Contribution to the Pathogenesis of Osteoarthritis. Daniel Azamar-Llamas, et al. Mediators Inflamm. 2017;2017:5468023. PMC5401756, F6
Pathway figure: Visfatin signaling
